Reaction: 2 thiosulfate [side 1] + ubiquinone-8 [side 2] = tetrathionate [side 1] + ubiquinol-8 [side 2]
Mass and charge balanced. Transport between compartments.
Compounds:
- thiosulfate (MNXM1094289; chebi:33542), HO3S2, charge -1, SMILES [H]SS(=O)(=O)[O-]
- ubiquinone-8 (MNXM1368798; chebi:61683), C49H74O4, charge 0, SMILES COC1=C(OC)C(=O)C(C/C=C(\C)CC/C=C(\C)CC/C=C(\C)CC/C=C(\C)CC/C=C(\C)CC/C=C(\C)CC/C=C(\C)CCC=C(C)C)=C(C)C1=O
- tetrathionate (MNXM1781; chebi:15226), O6S4, charge -2, SMILES O=S(=O)([O-])SSS(=O)(=O)[O-]
- ubiquinol-8 (MNXM191; chebi:61682), C49H76O4, charge 0, SMILES COC1=C(O)C(C)=C(C/C=C(\C)CC/C=C(\C)CC/C=C(\C)CC/C=C(\C)CC/C=C(\C)CC/C=C(\C)CC/C=C(\C)CCC=C(C)C)C(O)=C1OC

The same reaction in each source database:
- BiGG: Ubiquinone-8 [cytosol] + 2 H+ [periplasm] + 2 Thiosulfate [periplasm] = Ubiquinol-8 [cytosol] + Tetrathionate [periplasm]
- ModelSEED: Tetrathionate [inside] + Ubiquinol-8 [outside] = 2 H2S2O3 [inside] + Ubiquinone-8 [outside]

Names: Tetrathionate Dehydrogenase ubiquinone 8 periplasm; Tetrathionate Reductase; TTTONR2e

Source identifiers: BiGG TETDHpp3, ModelSEED rxn30534
MetaNetX MNXR104781
